Compound: 3-(3'-Methylthio)propylmalic acid
KEGG compound C17215
Also called: 3-(3'-Methylthio)propylmalate

## Properties
Formula: C8H14O5S
Exact mass: 222.0562
Mol weight: 222.26

## Reactions
2-(3'-Methylthio)propylmalic acid <=> 3-(3'-Methylthio)propylmalic acid (R08624, EC 4.2.1.170)
3-(3'-Methylthio)propylmalic acid + NAD+ <=> 2-Oxo-6-methylthiohexanoic acid + CO2 + NADH + H+ (R08625, EC 1.1.1.-)

## Pathways
Glucosinolate biosynthesis (map00966)
Biosynthesis of secondary metabolites (map01110)
2-Oxocarboxylic acid metabolism (map01210)

## Cross-references
PubChem: 96023623
ChEBI: 80964
J-GLOBAL: J2.805.985J
